Transport systems of one family in the Transporter Classification Database (Ribosomally synthesized protein/peptide toxins/agonists that target channels and carriers).

Colicin immunity protein of 178 aas and 4 TMSs; 61 % identical to Cai of E. coli which also has 4 TMSs (Zhang et al. 2010).
Example: Colicin immunity protein of Citrobacter freundii [Proteobacteria]
Protein: G8EB00 - Putative colicin immunity protein - Citrobacter freundii - 4 TMS

Colicin N immunity Protein of 131 aas and 3 or 4 TMSs
Example: Imm of E. coli [Proteobacteria]
Protein: cni (P09182) - Colicin-N immunity protein - Escherichia coli - 3 TMS - Cell membrane / Multi-pass membrane protein

Putative Colicin Immunity protein of 148 aas and 4 TMSs.
Example: Imm of Providencia alcalifaciens [Proteobacteria]
Protein: B6XHZ9 - Uncharacterized protein - Providencia alcalifaciens DSM 30120 - 3 TMS

Immunity protein, ImnH, of 184 aas and 4 TMSs; provides immunity to the colicin-like pore-forming domain protein, PmnH (TC#1.C.1.3.6) (Ghequire et al. 2017).
Example: ImnH of Pseudomonas synxantha
Protein: I4L671 - Uncharacterized protein - Pseudomonas synxantha BG33R - 4 TMS

Colicin U immunity protein, Cui, of 174 aas and 4 TMSs (Smajs et al. 2006).
Example: Cui of Shigella boydii
Protein: O24682 - Colicin U immunity protein - Shigella boydii - 4 TMS

Colicin Ib immunity protein of 127 aas and 3 TMSs, Imm.
Example: Imm of E. coli [Proteobacteria]
Protein: Q2VNY0 - Colicin Ib immunity protein - Escherichia coli - 3 TMS

Alveicin A immunity protein of 111 aas and 3 TMSs (Wertz and Riley 2004).
Example: Alveicin A immunity protein of Hafnia alvei [Proteobacteria]
Protein: Q6WRW9 - Alveicin A immunity protein - Hafnia alvei - 3 TMS

Uncharacted protein of 103 aas and 3 TMSs
Example: UP of Aeromonas hydrophila [Proteobacteria]
Protein: O87672 - 12.5 kDa polypeptide - Aeromonas hydrophila - 3 TMS

Uncharacterized protein of 131 aas and 3 TMSs
Example: UP of Aggregatibacter actinomycetemcomitans [Proteobacteria]
Protein: H0KCS9 - Putative uncharacterized protein - Aggregatibacter actinomycetemcomitans RhAA1 - 3 TMS

Uncharacterized protein of 117 aas and 4 TMSs
Example: UP of Salmonella enterica subsp. enterica serovar Tallahassee [Proteobacteria]
Protein: V1L9U1 - Uncharacterized protein - Salmonella enterica subsp. enterica serovar Tallahassee str. 0012 - 4 TMS

Colicin immunity protein of 119 aas and 3 TMSs, Imm.
Example: Imm of E. coli [Proteobacteria]
Protein: Q1RDE6 - Uncharacterized protein - Escherichia coli (strain UTI89 / UPEC) - 3 TMS

Colicin M Immunity Protein of 141 aas and 1 TMSs. Cmi. This protein is able to protect a cell that harbors the plasmid ColBM-Cl139 encoding colicin M, against colicin M. Colicin M (Cma) is inactivated by interaction with Cmi. The structure of Cmi has been solved at a resolution of 1.95Å. The monomeric structure consists of a long N-terminal α-TMS and a four-stranded C-terminal β-sheet. Dimerization is mediated by an extended interface of hydrogen bond interactions between the α-helix and the four-stranded β-sheet of the symmetry related molecule. Two intermolecular disulfide bridges covalently connect this dimer to lock this complex (Usón et al. 2012).
Example: Cmi of E. coli [Proteobacteria]
Protein: cmi (P18002) - Colicin-M immunity protein - Escherichia coli - 1 TMS
Structures: 2XGL, 4AEQ

YebF homologue of 119 aas and 1 TMS.
Example: YebF homologue of Hafnia alvei [Proteobacteria]
Protein: G9YAK2 - Uncharacterized protein - Hafnia alvei ATCC 51873 - 1 TMS

Uncharacterized protein of 113 aas and 1 TMS.
Example: UP of Salmonella enterica [Proteobacteria]
Protein: V1H2L8 - Uncharacterized protein - Salmonella enterica subsp. houtenae serovar 50:g,z51:- str. 01-0133 - 1 TMS

Colicin E3 immunity protein of 85 aas and 0 TMSs, Imm3, Imm, ImmB, CeiC.
Example: ImmB (CeiC) of E. coli [Proteobacteria]
Protein: imm (P02984) - Colicin E3 immunity protein - Escherichia coli
Structures: 1E44, 1JCH, 2B5U, 3EIP, 4UDM

Cloacin of 92 aas and 0 TMSs.
Example: Cloacin of Pseudomonas fluorescens [Proteobacteria]
Protein: V7E482 - Uncharacterized protein - Pseudomonas fluorescens BBc6R8

Uncharacterized protein of 79 aas and 0 TMSs
Example: UP of Synechococcus sp. [Cyanobacteria]
Protein: K9RXX4 - Uncharacterized protein - Synechococcus sp. (strain ATCC 27167 / PCC 6312)

Colicin E8 immunity protein of 85 aas and 0 TMSs.
Example: Imm of E. coli [Proteobacteria]
Protein: Q79ED9 - Colicin E8 immunity protein - Escherichia coli

Pyocin S2 immunity protein of 86 aas
Example: Pyocin immunity protein of Pseudomonas plecoglossicida [Proteobacteria]
Protein: S2KW97 - Pyocin S2 immunity protein - Pseudomonas plecoglossicida NB2011

bacteriocin immunity protein of 83 aas and 0 TMSs
Example: Immunity protein of Acaryochloris marina [Proteobacteria]
Protein: B0C5P4 - Uncharacterized protein - Acaryochloris marina (strain MBIC 11017)

Uncharacterized protein of 83 aas and 0 TMSs
Example: UP of Streptomyces gancidicus [Actinobacteria]
Protein: M3E394 - Uncharacterized protein - Streptomyces gancidicus BKS 13-15

Colicin E7 immunity protein of 87 aas, Imm; Im7; CeiE7 (Knowling et al. 2009).
Example: Imm or CeiE7 of E. coli [Proteobacteria]
Protein: imm (Q03708) - Colicin-E7 immunity protein - Escherichia coli
Structures: 1AYI, 1CEI, 1MZ8, 1UJZ, 1UNK, 1ZNV, 2ERH, 2JAZ, 2JB0, 2JBG, 2K0D, 4F37, 7CEI, 5WNW

This is The Colicin Immunity Protein (ColIP) Functional Family (TC 8.B.24).